Mt4: innate immunity interactions
Curated in InnateDB. Organism: Mus musculus.

- Complex of 291 interactors (physical association; G3bp1 rna, Mug1 rna, Sepsecs rna, Kif24 rna, Rtn3 rna, Tmem210 rna, Bpifb5 rna, Bcas1 rna, Mamld1 rna, 4933411K16Rik rna, Mfge8 rna, Tead3 rna, Cope rna, P4htm rna, Dnttip1 rna, Rab11fip2 rna, Dnajc10 rna, Src rna, Fbxo28 rna, Fstl4 rna, Mrpl15 rna, Zc3h10 rna, Mob3b rna, Mt4 rna, Bdkrb1 rna, Hmox1 rna, 6030452D12Rik rna, Ubr3 rna, Ikbke rna, Ctnna1 rna, Dcaf7 rna, Kndc1 rna, Camk1g rna, Dcaf5 rna, Hira rna, Ranbp2 rna, Kpnb1 rna, Mink1 rna, BC025446 rna, 1700019G17Rik rna, Ddx17 rna, Taar9 rna, Pgf rna, Mapk8ip2 rna, Rps2 rna, Slc25a4 rna, Chid1 rna, Slc25a1 rna, Pycrl rna, Tmprss3 rna, Gm6460 rna, Draxin rna, Tnxb rna, Fus rna, Rangap1 rna, Stk17b rna, Gtpbp6 rna, Fgfr4 rna, Miox rna, 2310061C15Rik rna, Tnrc6c rna, Nlrc5 rna, Epn1 rna, Dlst rna, Neu1 rna, Asb13 rna, Rere rna, Luc7l2 rna, Srsf1 rna, Ccnc rna, Ebf4 rna, Chd4 rna, Mknk2 rna, Hadh rna, Scarf2 rna, 2310036O22Rik rna, Acsf2 rna, Cxcr4 rna, Ddi2 rna, Mtch2 rna, Zfp692 rna, Ifngr2 rna, March6 rna, Rundc3a rna, Snhg3 rna, Kpna2 rna, Sox15 rna, BC005537 rna, Hdac10 rna, Pcsk7 rna, Npm3 rna, Pfkl rna, Gabarap rna, Serpina10 rna, Ddx51 rna, Sdk2 rna, Csnk1g2 rna, Pi4ka rna, Rnf115 rna, Sumo3 rna, Gnpat rna, Masp2 rna, Tbrg4 rna, Vamp2 rna, Sdf2l1 rna, Alg9 rna, Cth rna, Parvg rna, Tssk5 rna, Sh3rf1 rna, Zranb2 rna, Sec24c rna, Recql5 rna, Psmd6 rna, Parl rna, Rsl24d1 rna, Rnf5 rna, Mdn1 rna, Rab4b rna, Rexo1 rna, Thumpd3 rna, Atp13a2 rna, Pou2af1 rna, Timm23 rna, Chd3 rna, Tmbim6 rna, Ifrd2 rna, Srsf5 rna, Gnas rna, Smg5 rna, Hnrnpab rna, Mal rna, Pex19 rna, Srpr rna, Rnf4 rna, Olfr1163 rna, Traf2 rna, Bap1 rna, Aspa rna, Shisa5 rna, Acaca rna, Ddx50 rna, Olfr684 rna, Rbx1 rna, Coq6 rna, Dtnb rna, Eif4g1 rna, Morc2a rna, Opn5 rna, Anapc2 rna, Lrrc33 rna, Rabggtb rna, Pdia6 rna, Tcf3 rna, Glt8d1 rna, Wdr61 rna, Inhbb rna, Adnp2 rna, Ilf3 rna, Ubp1 rna, Ranbp3 rna, R3hdm1 rna, Mcm7 rna, Xrn2 rna, Hiat1 rna, Mcm4 rna, Pa2g4 rna, P2rx4 rna, Dand5 rna, Slc29a1 rna, Elovl1 rna, Ccna2 rna, Rbm38 rna, Dtymk rna, Appbp2 rna, ORF61 rna, Mef2d rna, Mkrn1 rna, Tkt rna, Ddx49 rna, Dgkz rna, Amy1 rna, Nat10 rna, Ankzf1 rna, Cabin1 rna, Ptp4a2 rna, Lactb2 rna, Pml rna, Imp3 rna, Polr2d rna, Bst2 rna, Emd rna, 2010204K13Rik rna, D4Wsu53e rna, Lrrc71 rna, Rcl1 rna, Arhgap23 rna, Ahcy rna, Bhlhe40 rna, Cyb5r1 rna, Bag3 rna, Ivns1abp rna, Lphn1 rna, Ak2 rna, Spcs3 rna, Tug1 rna, Nedd8 rna, B4galt1 rna, Pitpnm2 rna, 2410001C21Rik rna, Actc1 rna, Rasal1 rna, Rnf123 rna, TDPOZ1 rna, 1300001I01Rik rna, Xrcc6bp1 rna, Rer1 rna, Cyb5b rna, Pcnp rna, Stmn1 rna, Nup62 rna, Gna11 rna, Ncapd2 rna, Dpp7 rna, Vipas39 rna, Arfgap1 rna, Cd72 rna, Mll2 rna, Klhdc2 rna, Mll3 rna, Rmnd1 rna, 2810008D09Rik rna, Wdr77 rna, Slc35c2 rna, Tlk2 rna, Pdcd6 rna, Irf3 rna, Rgl2 rna, Rrnad1 rna, Clk1 rna, BC005624 rna, Zcchc17 rna, Fermt3 rna, Dync1li1 rna, Ing4 rna, Ace rna, Mettl22 rna, Tef rna, Dnaja3 rna, Pafah1b3 rna, Pdcd11 rna, Atp2a1 rna, Sall1 rna, Ctsa rna, Atg4d rna, Rbm6 rna, Slc25a12 rna, Psmb7 rna, Dctn2 rna, Ino80 rna, Chtop rna, Fbxl3 rna, Bmi1 rna, Csnk1d rna, Arl1 rna, Clcn4-2 rna, Tuba3a rna, Oxct1 rna, Trim25 rna, Tbc1d23 rna, Pnp rna, Mbtd1 rna, Trim11 rna, Akt3 rna, Kif1c rna, Prpsap1 rna, Smap2 rna, Larp1 rna, Olfr456 rna, Supt4h1 rna, Spata2 rna, Uhrf1bp1l rna, Sae1 rna). rna immunoprecipitation, B cell, spleen, PMID 23553835